EC 3.2.1.49: alpha-N-acetylgalactosaminidase (BRENDA) (part 3 of 3)
Reaction: alpha-D-GalNAc-(1->3)-beta-D-GalNAc-(1->3)-alpha-D-Gal-(1->4)-beta-D-Gal-(1->4)-beta-D-Glc-(1<->1)-ceramide + H2O = D-GalNAc + beta-D-GalNAc-(1->3)-alpha-D-Gal-(1->4)-beta-D-Gal-(1->4)-beta-D-Glc-(1<->1)-ceramide

Molafilabi, A.; Shahabi, M.; Rafatpanah, H.; Mashkani, B. Production of universal group O red blood cells by alpha-N-acetylgalactosaminidase enzyme expressed in Pichia pastoris (2019), Indian J. Hematol. Blood Transfus., 35, 125-130 .
Organisms: Elizabethkingia meningoseptica
Protein: nagA (A4Q8F7)
Substrates and products: 4-nitrophenyl 2-acetamido-2-deoxy-alpha-D-galactopyranoside + H2O -> 4-nitrophenol + 2-acetamido-2-deoxy-alpha-D-galactopyranose
Subunits: x * 55000, SDS-PAGE
Molecular weight: 55000 Da (SDS-PAGE)
Cloning: expressed in Pichia pastoris
Application: medicine (alpha-N-acetylgalactosaminidase is an efficient enzyme for production of universal O blood cells)
Names used: NagA

Meshach Paul, D.; Rajasekaran, R. Exploration of structural and functional variations owing to point mutations in alpha-NAGA (2018), Interdiscip. Sci., 10, 81-92 .
Organisms: Homo sapiens
Protein: NAGA (P17050)
Function: malfunction Schindler disease is a lysosomal storage disorder caused due to deficiency or defective activity of alpha-N-acetylgalactosaminidase
Variants: E325K less favourable binding energy compared to native enzyme. The mutant enzyme possesses reduced volume in the catalytic cleft as compared to native enzyme resulting in the change in substrate pose. Changes in root mean square fluctuation of residues involved in catalytic activity affects the active site in terms of conformational space, thereby resulting in the change in catalytic volume that eventually lead to altered substrate pose. The proximity of substrate (electrophilic C1 of hexose ring) towards the enzyme (O2 of ASP139) is inconsistent for the mutant as compared to native enzyme resulting in less favourable binding energy of substrate. The mutants has detrimental effects contributing to the pathogenesis of the disease; R329Q less favourable binding energy compared to native enzyme. The mutant enzyme possesses reduced volume in the catalytic cleft as compared to native enzyme resulting in the change in substrate pose. Changes in root mean square fluctuation of residues involved in catalytic activity affects the active site in terms of conformational space, thereby resulting in the change in catalytic volume that eventually lead to altered substrate pose. The proximity of substrate (electrophilic C1 of hexose ring) towards the enzyme (O2 of ASP139) is inconsistent for the mutant as compared to native enzyme resulting in less favourable binding energy of substrate. The mutants has detrimental effects contributing to the pathogenesis of the disease; R329W less favourable binding energy compared to native enzyme. The mutant enzyme possesses reduced volume in the catalytic cleft as compared to native enzyme resulting in the change in substrate pose. Changes in root mean square fluctuation of residues involved in catalytic activity affects the active site in terms of conformational space, thereby resulting in the change in catalytic volume that eventually lead to altered substrate pose. The proximity of substrate (electrophilic C1 of hexose ring) towards the enzyme (O2 of ASP139) is inconsistent for the mutant as compared to native enzyme resulting in less favourable binding energy of substrate. The mutants has detrimental effects contributing to the pathogenesis of the disease; S160C less favourable binding energy compared to native enzyme. The mutant enzyme possesses reduced volume in the catalytic cleft as compared to native enzyme resulting in the change in substrate pose. Changes in root mean square fluctuation of residues involved in catalytic activity affects the active site in terms of conformational space, thereby resulting in the change in catalytic volume that eventually lead to altered substrate pose. The proximity of substrate (electrophilic C1 of hexose ring) towards the enzyme (O2 of ASP139) is inconsistent for the mutant as compared to native enzyme resulting in less favourable binding energy of substrate. The mutants has detrimental effects contributing to the pathogenesis of the disease
Names used: alpha-NAGA

Cao, H.T.T.; Mikkelsen, M.D.; Lezyk, M.J.; Bui, L.M.; Tran, V.T.T.; Silchenko, A.S.; Kusaykin, M.I.; Pham, T.D.; Truong, B.H.; Holck, J.; Meyer, A.S. Novel enzyme actions for sulphated galactofucan dpolymerisation and a new engineering strategy for molecular stabilisation of fucoidan degrading enzymes (2018), Mar. Drugs, 16, 422.
Organisms: Homo sapiens
Protein: NAGA (P17050)
Substrates and products: 4-nitrophenyl N-acetyl-D-galactosamine + H2O -> 4-nitrophenol + N-acetyl-galactosamine
Inhibitors (-): NaN3
KM: 2.15 mM for 4-nitrophenyl N-acetyl-D-galactosamine (pH 5.2, 37°C)
kcat: 0.0258 s-1 for 4-nitrophenyl N-acetyl-D-galactosamine (pH 5.2, 37°C)
kcat/KM: 0.012 mM-1 s-1 for 4-nitrophenyl N-acetyl-D-galactosamine (pH 5.2, 37°C)
Expression: down-regulated (fucoidan reduces the expression of the enzyme in the DLD-1 cells)
Source tissue: DLD-1 cell
Subunits: x * 55600, SDS-PAGE
Molecular weight: 55600 Da (SDS-PAGE)
pH optimum: 5
pH range: 4-6 (the enzyme is more than 50% active between pH 4.0 and pH 5.5, at pH 6, the enzyme retains almost 40% of activity)
Temperature optimum: 50 °C
Temperature range: 37-68 °C (37°C: about 50% of maximal activity, 68°C: about 50% of maximal activity)
Thermal stability: 45 °C (half-life: 60 min)
Stability: the purified preparation of the enzyme can be stored frozen for a month and retains 100% of its activity after thawing
Storage: the purified preparation of the enzyme can be stored frozen for a month and retains 100% of its activity after thawing
Names used: alpha-NaGalase

Bakunina, I.; Chadova, O.; Malyarenko, O.; Ermakova, S. The effect of fucoidan from the brown alga Fucus evanescence on the activity of alpha-N-acetylgalactosaminidase of human colon carcinoma cells (2018), Mar. Drugs, 16, E155 .
Organisms: Homo sapiens
Protein: NAGA (P17050)
Substrates and products: 4-nitrophenyl N-acetyl-D-galactosamine + H2O -> 4-nitrophenol + N-acetyl-galactosamine
Inhibitors (-): NaN3
Expression: fucoidan reduces the expression of the enzyme in the DLD-1 cells (down-regulated)
Source tissue: DLD-1 cell
Subunits: x * 55600, SDS-PAGE
Molecular weight: 55600 SDS-PAGE
Temperature optimum: 50
Stability: the purified preparation of the enzyme can be stored frozen for a month and retains 100% of its activity after thawing
Storage: the purified preparation of the enzyme can be stored frozen for a month and retains 100% of its activity after thawing
Names used: alpha-NaGalase
KM (mM): 2.15 4-nitrophenyl N-acetyl-D-galactosamine pH 5.2, 37°C
Temperature Range [°C]: 37 68 37°C: about 50% of maximal activity, 68°C: about 50% of maximal activity
Temperature Stability [°C]: 45 half-life: 60 min
kcat (1/s): 0.0258 4-nitrophenyl N-acetyl-D-galactosamine pH 5.2, 37°C
pH Optimum: 5
pH Range: 4 6 the enzyme is more than 50% active between pH 4.0 and pH 5.5, at pH 6, the enzyme retains almost 40% of activity
kcat/KM (1/mM/s): 0.012 4-nitrophenyl N-acetyl-D-galactosamine pH 5.2, 37°C